Curated chemical-gene interactions, Comparative Toxicogenomics Database
Organism: Homo sapiens

The compound results in increased activity of protein:
- OPRD1, OPRK1, OPRM1 (PMID 26476280)

Compound: Dynorphins (MeSH D004399)
